MNXR184703: reaction in the MetaNetX namespace

Reaction: (14E,18E)-lycopadiene (MNXM19117) + Acceptor (MNXM8975) = a reduced two electron carrier (MNXM36) + (2E,14E,18E)-lycopatriene (MNXM818726)
Not balanced or not checked.

The same reaction in each source database:
- MetaCyc RXN-19164: (2E,14E,18E)-lycopatriene + a reduced two electron carrier => (14E,18E)-lycopadiene + an oxidized electron carrier
- ModelSEED rxn42606: Donor-H2 + (2E,14E,18E)-lycopatriene = Acceptor + (6R,10R,14E,18E,23R,27R)-2,6,10-octamethyldotriaconta-14,18-diene
